Pathway: L-methionine biosynthesis via salvage pathway
Organism: Psychromonas ingrahamii (strain DSM 17664 / CCUG 51855 / 37)

Class: Amino-acid biosynthesis

Sub-pathway: S-methyl-5-thio-alpha-D-ribose 1-phosphate from S-methyl-5'-thioadenosine (hydrolase route)
Step 1 of 2: 5'-methylthioadenosine/S-adenosylhomocysteine nucleosidase, gene mtnN (Ping_0920), UniProt A1STE7, EC 3.2.2.9
  S-adenosyl-L-homocysteine + H2O = S-(5-deoxy-D-ribos-5-yl)-L-homocysteine + adenine [RHEA:17805]
  S-methyl-5'-thioadenosine + H2O = 5-(methylsulfanyl)-D-ribose + adenine [RHEA:13617]
  5'-deoxyadenosine + H2O => 5-deoxy-D-ribose + adenine [RHEA:29859]
  Evidence for the pathway: by sequence model
